SynGO synapse annotation of Chrna7
Organism: Mus musculus
Type: Gene Ontology causal activity model
Rationale: Detection of nAchRs subunits in sub synaptic fractions of rodent striatal synaptosomes with Western Blot 22/11/2017 Pim - The authors mention enrichment of PSD, but I allow annotation to the less specific term postsynaptic membrane to reflect the dirty nature of the preparation. - Based on the known transmembrane topology of the protein, the "integral component of ... membrane" term was chosen.. Experimental description: The animals used in this work were male Wistar rats (10-14 weeks old) and male C57BL/6 mice (10-12 weeks old) obtained from Charles River (Barcelona, Spain).

Annotated activities:
1. activity of Chrna7 [cell fractionation, immunodetection assay, qualitative western immunoblotting: PMID 24607281]
   occurs in: postsynaptic membrane (part of striatum) [PMID 24607281]

Gene products: Chrna7